T cell receptor signaling pathway
Organism: Mus musculus. WikiPathways WP480.
This pathway was inferred from Homo sapiens pathway WP69(r20823)] with a 95% conversion rate.
Classified as: T cell receptor signaling pathway

Steps of the pathway (the order is not curated; it follows the arrows of the diagram):
1. Ptprj -- Lime1
2. Cd3g leads to Cd3e
3. Cd3d leads to Cd3e
4. Sh2b3 leads to Ptprh
5. Lyn leads to Cd247
6. Fyn leads to Txk
7. Fyn leads to Fyb (Fyb1)
8. Txk leads to Itpr1
9. Fyb (Fyb1) leads to Fyn
10. Jak3 leads to Cd247
11. Jak3 -- Fyn
12. Jak3 -- Jak3
13. Ptk2b leads to Ptk2b
14. Syk leads to Lax1
15. Dlg1 -- Unc119
16. Zap70 leads to Zap70
17. Ptpn12 leads to Pstpip1
18. Gab2 leads to Cd247
19. Sla2 leads to ENAH
20. Sla2 leads to Gm2423
21. Sos1 -- Cblb
22. Sh3bp2 leads to Lcp2
23. Lcp2 leads to Itk
24. Nedd9 leads to Rapgef1
25. Sos2 leads to Sos1
26. Grap2 leads to Vasp
27. Prkcq leads to Akt1
28. Prkcq leads to Cish
29. Abi1 -- Card11
30. Was leads to Pstpip1
31. Git2 leads to Arhgef7
32. Ppp3cb leads to Cabin1
33. Ppp3cb leads to Nfatc2
34. Map2k2 leads to Map4k1
35. Map2k1 leads to Mapk1
36. Prkd2 -- Trat1
37. Wasf2 leads to Abi1
38. Pak1 leads to Arhgef6
39. Nck1 leads to Crkl
40. Ripk2 leads to Dtx1
41. Ripk2 -- Map3k1
42. Crebbp leads to Creb1
43. Hdac7 leads to Hdac7 (dashed line)

Also drawn, without a connecting line: Ptpn22; Fyb (Fyb1); Mapk3; Jun

Gene products (133): Lime1, Rasa1, Cd2, Vav2, Map4k1, Cd3e, Was, Jak3, Cd247, Skap1, Card11, Sos1, Dock2, Hdac7, Gab2, Ctnnb1, Crkl, Rasgrp2, Fyn, Sh2d3c, Stat5b, Nedd9, Itk, Enah, Fos, Khdrbs1, Pik3r2, Vasp, Dusp3, Grap, Cd8a, Sos2, Nfatc2, Cd5, Def6, Skap2, Crk, Lyn, Acp1, Dnm2, Git2, Prkcq, Pxn, Ptpn6, Grb2, Lat, Lck, Syk, Mapk3, Ptprh, Cish, Pik3r1, Abi1, Jun, Prkd2, Dlg1, Trat1, Pak1, Stk39, Ptprj, Cd2ap, Cd4, Ptpn11, Stat5a, Cd3d, Wasf2, Arhgdib, Nucleolin, Mapk7, Fyb1, Map2k2, Txk, Sh3bp2, Ripk2, Arhgef7, Cabin1, Arhgef6, Src, Itpr1, Ptk2, Unc119, Tuba4a, Muc1, Abl1, Homer3, Cebpb, Dtx1, Plcg1, Shc1, Mapk1, Ptpn12, Stat1, Shb, Gm2423, Vav3, Fcrl5, Sh2b3, Lcp2, Map2k1, Rap1a, Cblb, Sla2, Lax1, Nck1, Map3k1, Vav1, Cbl, Crebbp, Tubb5, Ptpn3, Braf, Pstpip1, Sla, Nfam1, Ptprc, Zap70, Dbnl, Ptk2b, Cd3g, Evl, Wipf1, Ptpn22, Rac2, Sh2d2a, Creb1, Sit1, Cdc42, Ppp3cb, Pag1, Akt1, Grap2, Bcl10, Rapgef1

Diagram labels: Antigen; Accession Number: NetPath_11; CY->PM; Receptor; Ligand; Gene Symbol; Molecule in the pathway; Proteins in a complex interaction; Enzyme complex; Molecular association; (Protein-protein interaction); Reaction through unknown mechanisms/molecules; Autophosphorylation; Acetylation; Deacetylation; Glycosylation; Methylation; Demethylation; Palmitoylation; Phosphorylation; Dephosphorylation; Proteolytic cleavage; CY->NU; Sumoylation; NU->CY; Desumoylation; Ubiquitination; Deubiquitination; Activation; Inhibition; Recruitment; Control; Translocation; Cytoplasm; Extracellular; Endosome; Endoplasmic reticulum; Golgi apparatus; Mitochondrion; Nucleus; Plasma membrane